Relations of Homo sapiens EMC8 in Comparative Toxicogenomics Database, through Pathway Commons
Pathway Commons computed the links between genes from records about chemicals. Many just mean that two genes share a chemical or a treatment in the cited papers.

EMC8 has its expression controlled by PIK3CA [PMID 20453058].
EMC8 is affected by 2-palmitoylglycerol [PMID 37199045]; 5-aza-2'-deoxycytidine [PMID 23300844]; Aflatoxin B2 alpha [PMID 30157460]; Lactic Acid [PMID 30851411]; N(alpha)-methyl-L-tryptophan [PMID 31054353]; aflatoxin B1 [PMID 27153756, 28458013, 30157460]; atrazine [PMID 22378314]; bisphenol A [PMID 29275510]; cadmium atom [PMID 35301059]; cisplatin [PMID 23300844]; disodium selenite [PMID 18175754]; doxorubicin [PMID 29803840]; ivermectin [PMID 32959892]; nickel sulfate [PMID 22714537]; paracetamol [PMID 25704631]; phenobarbital [PMID 19159669]; sodium arsenite [PMID 22714537]; valproic acid [PMID 23179753].